Rgmb (MGI:MGI:1916049)
GO-CAM causal activity model. Organism: Mus musculus.

Annotated activities:
- Rgmb has identical protein binding [direct assay: PMID 14985445]
- Rgmb acts causally upstream of or within BMP signaling pathway [direct assay: PMID 15671031]
- Rgmb acts causally upstream of or within cell adhesion [direct assay: PMID 14985445]
Other statements:
- Rgmb (located in endoplasmic reticulum-Golgi intermediate compartment) [direct assay: PMID 14749425]
- Rgmb (located in plasma membrane) [direct assay: PMID 14985445]